Pathway figure: Conceptual integration of swallowing, respiration, and vocalization circuits within the RVC zone
Paper: Neuroanatomical organization: the palato-pharyngeal complex as a sensory-motor hub. Yong-Shin Hong, et al. Front Neuroanat. 2026 Mar 30;20(NA). PMC13071065, F4

Caption: Conceptual integration of swallowing, respiration, and vocalization circuits within the RVC zone. This schematic illustrates the proposed interaction of swallowing, respiratory, and vocalization-related circuits within the RVC (reflex–volition coupling) zone, located in the brainstem. Swallowing reflexes are initiated when sensory inputs converge in the nucleus tractus solitarius (NTS) and activate the dorsal swallowing group (DSG). The patterned swallowing command is then distributed through the ventral swallowing group (VSG) to the nucleus ambiguus (NA) and other cranial motor nuclei, generating coordinated contractions of the pharyngeal and laryngeal musculature. Respiratory rhythm generation is centered in the ventral respiratory column, particularly the pre-Bötzinger complex (preBötC) and Bötzinger complex (BötC), which together shape inspiratory and expiratory respiratory patterns. Vocalization does not rely on a dedicated standalone central pattern generator. Instead, it recruits overlapping premotor circuits within the respiratory network. In particular, the nucleus retroambiguus (NRA) functions as a major premotor relay linking expiratory drive to laryngeal motor output through the nucleus ambiguus (NA). Supranuclear control reaches the RVC zone through two principal pathways. The emotional vocalization pathway originates in limbic structures and is relayed through the periaqueductal gray (PAG) and pontine respiratory group (PRG). In contrast, the volitional pathway arises from cortical motor areas and descends via corticobulbar projections to influence brainstem premotor circuits and NA motor neurons. In this schematic, solid arrows represent relatively well-established functional pathways, whereas dashed arrows indicate proposed or partially characterized interactions within the brainstem network. Within this framework, the RVC zone may act as an integrative field coordinating the timing and interaction of swallowing, respiration, and vocalization within the brainstem (Jean, 2001; Smith et al., 2007; Huff et al., 2022; Huff et al., 2023; Dutschmann and Dick, 2012; Paydarfar et al., 1995; Moreira et al., 2025). (BötC, Bötzinger complex; DSG, dorsal swallowing group; NA, nucleus ambiguus; NRA, nucleus retroambiguus; NTS, nucleus tract solitarius; PAG, periaqueductal gray; PiCo, post-inspiratory complex; preBötC, pre-Bötzinger complex; PRG, pontine respiratory group; VSG, ventral swallowing group)
